Automatic matches of the figure's words to Homo sapiens gene names (unchecked): NANOG, CGAS, CTNNB1, SOX2, GSDMD, IRF3, TAM

Caption: Schematic of a metabolic-nanoadjuvant that fuels a self-reinforcing pyroptosis–STING loop for potent metalloimmunotherapy. The GOCoF₂ nanoadjuvant induces glucose depletion and ROS generation, causing metabolic stress and mitochondrial damage in tumor cells. This triggers caspase-1/GSDMD-mediated pyroptosis, releasing mtDNA that activates the cGAS-STING pathway. Co²⁺ ions amplify STING signaling by enhancing TBK1 phosphorylation, while glucose metabolism inhibition reduces TREX2-mediated suppression of cGAS-STING. The resulting interferon production and pro-inflammatory cytokine release further potentiate pyroptosis, creating a robust immunostimulatory loop that remodels the tumor microenvironment
Paper: Leveraging the crosstalk between cGAS-STING and pyroptosis by nanomedicine to enhance antitumor immunity. Yumin Wang, et al. J Nanobiotechnology. 2026;24(NA). PMC13227771, F7
Pathway figure: A metabolic-nanoadjuvant that fuels a self-reinforcing pyroptosis–STING loop for potent metalloimmunotherapy
